L-isoleucine degradation in Dictyostelium discoideum (Social amoeba)

Class: Amino-acid degradation

Member: Probable short/branched chain specific acyl-CoA dehydrogenase, gene acadsb, UniProt Q54RR5, EC 1.3.8.5
  2-methylbutanoyl-CoA + oxidized [electron-transfer flavoprotein] + H(+) => (2E)-2-methylbut-2-enoyl-CoA + reduced [electron-transfer flavoprotein] [RHEA:43780]
  Cofactors: FAD
  Evidence for the pathway: by similarity
